Protoheme biosynthesis in Bacillus cereus (strain G9842)

Class: Porphyrin-containing compound metabolism

Member: Coproheme decarboxylase, gene chdC (BCG9842_B5440), UniProt B7IRR8, EC 1.3.98.5
  Fe-coproporphyrin III + 2 H2O2 + 2 H(+) => heme b + 2 CO2 + 4 H2O [RHEA:56516]
  Fe-coproporphyrin III + H2O2 + H(+) => harderoheme III + CO2 + 2 H2O [RHEA:57940]
  harderoheme III + H2O2 + H(+) => heme b + CO2 + 2 H2O [RHEA:57944]
  Cofactors: Fe-coproporphyrin III
  Function: Involved in coproporphyrin-dependent heme b biosynthesis. Catalyzes the decarboxylation of Fe-coproporphyrin III (coproheme) to heme b (protoheme IX), the last step of the pathway. The reaction occurs in a stepwise manner with a three-propionate intermediate.
  Evidence for the pathway: by sequence model
